Organism: Erwinia tasmaniensis (strain DSM 17950 / CFBP 7177 / CIP 109463 / NCPPB 4357 / Et1/99)

Sub-pathway: AMP from IMP
Step 1 of 2: Adenylosuccinate synthetase, gene purA (ETA_29620), UniProt B2VCW8, EC 6.3.4.4
  IMP + L-aspartate + GTP = N(6)-(1,2-dicarboxyethyl)-AMP + GDP + phosphate + 2 H(+) [RHEA:15753]
  Cofactors: Mg(2+)
  Location: Cytoplasm
  Evidence for the pathway: by sequence model

Pathway: AMP biosynthesis via de novo pathway (purine metabolism) in Erwinia tasmaniensis (strain DSM 17950 / CFBP 7177 / CIP 109463 / NCPPB 4357 / Et1/99).
